Curated chemical-gene interactions, Comparative Toxicogenomics Database
Organism: Oryctolagus cuniculus

The compound results in decreased expression of protein:
- HBA, HBB2, HP, MSN, TPI1, TXN (PMID 30321427)

The compound results in increased expression of protein:
- F13A1, FGA, FGB, FGL1 (PMID 30321427)

The compound results in increased expression of protein alternative form:
- FGG (PMID 30321427)

The compound results in decreased expression of protein alternative form:
- LDHB (PMID 30321427)

Compound: carfentanil (MeSH C017114)
